SMG7-AS1 (Homo sapiens): relations recorded in Comparative Toxicogenomics Database

SMG7-AS1 is affected by N,N-diethyl-m-toluamide [PMID 28991164]; Zinc deficiency [PMID 18356318]; cisplatin [PMID 27392435]; fipronil [PMID 28991164].